Caption: Prebiotic pathway to ribo- and threofuranosyl nucleotides. The reaction of phosphorylated ribose (5) and threose (7) with nucleobases yielded ribo- and threofuranosyl nucleoside 2′-phosphates. Phosphorylated carbohydrates 5 and 7 can be available from ribose 4 and threose (6) and amidotriphosphate (3) in prebiotic plausible conditions.
Paper: Prebiotic stereoselective synthesis of purine and noncanonical pyrimidine nucleotide from nucleobases and phosphorylated carbohydrates. Hyo-Joong Kim, et al. Proc Natl Acad Sci U S A. 2017 Oct 24;114(43):11315-11320. PMC5664531, F1
Pathway figure: Prebiotic pathway to ribo- and threofuranosyl nucleotides
